Reactions and enzymes of one metabolic pathway
1. violaxanthin + L-ascorbate = antheraxanthin + L-dehydroascorbate + H2O
   enzyme: no enzyme assigned; violaxanthin de-epoxidase (EC 1.23.5.1) [Arabidopsis thaliana VDE1]
   note: first step of two-step reaction (see R10055, R07178+R07179); Along with |FRAME: RXN-13193 "EC 1.14.13.90, zeaxanthin epoxidase"|, this enzyme forms part of the xanthophyll (or violaxanthin) cycle for controlling the concentration of |FRAME: CPD1F-130| in chloroplasts. It is activated by a low pH of the thylakoid lumen (produced by high light intensity). Zeaxanthin induces the dissipation of excitation energy in the chlorophyll of the light-harvesting protein complex of photosystem II. In higher plants the enzyme reacts with all-trans-diepoxides, such as |FRAME: CPD1F-133|, and all-trans-monoepoxides, but in the alga |FRAME: TAX-13608| only the diepoxides are good substrates.; natural substrates
   ids: KEGG R07178; MetaCyc RXN-7984; BRENDA BR48596
2. antheraxanthin + L-ascorbate = zeaxanthin + L-dehydroascorbate + H2O
   enzyme: violaxanthin de-epoxidase (EC 1.23.5.1) [Arabidopsis thaliana VDE1]; no enzyme assigned
   note: second step of two-step reaction (see R10055, R07178+R07179); Along with |FRAME: RXN-13193 "EC 1.14.13.90, zeaxanthin epoxidase"|, this enzyme forms part of the xanthophyll (or violaxanthin) cycle for controlling the concentration of |FRAME: CPD1F-130| in chloroplasts. It is activated by a low pH of the thylakoid lumen (produced by high light intensity). Zeaxanthin induces the dissipation of excitation energy in the chlorophyll of the light-harvesting protein complex of photosystem II. In higher plants the enzyme reacts with all-trans-diepoxides, such as |FRAME: CPD1F-133|, and all-trans-monoepoxides, but in the alga |FRAME: TAX-13608| only the diepoxides are good substrates.; natural substrates
   ids: KEGG R07179; MetaCyc RXN-7985; BRENDA BR48597
3. zeaxanthin + 2 reduced ferredoxin [iron-sulfur] cluster + 2 H+ + O2 = antheraxanthin + 2 oxidized ferredoxin [iron-sulfur] cluster + H2O
   enzyme: zeaxanthin epoxidase (EC 1.14.15.21) [Arabidopsis thaliana ZEP]; no enzyme assigned
   note: zeaxanthin epoxidase   first step of two-step reaction (see R10070, R06946+R06947); A flavoprotein (FAD) that is active under conditions of low light. Along with |FRAME: RXN-13185 "EC 1.10.99.3, violaxanthin de-epoxidase"|, this enzyme forms part of the |FRAME: PWY-5945 "xanthophyll (or violaxanthin) cycle"|, which is involved in protecting the plant against damage by excess light. It will also epoxidize lutein in some higher-plant species.; natural substrates, generic, protein
   ids: KEGG R06946; MetaCyc RXN-7978; BRENDA BR48604
4. antheraxanthin + 2 reduced ferredoxin [iron-sulfur] cluster + 2 H+ + O2 = violaxanthin + 2 oxidized ferredoxin [iron-sulfur] cluster + H2O
   enzyme: no enzyme assigned; zeaxanthin epoxidase (EC 1.14.15.21) [Arabidopsis thaliana ZEP]
   note: zeaxanthin epoxidase   second step of two-step reaction (see R10070, R06946+R06947); A flavoprotein (FAD) that is active under conditions of low light. Along with |FRAME: RXN-13185 "EC 1.10.99.3, violaxanthin de-epoxidase"|, this enzyme forms part of the |FRAME: PWY-5945 "xanthophyll (or violaxanthin) cycle"|, which is involved in protecting the plant against damage by excess light. It will also epoxidize lutein in some higher-plant species.; natural substrates, generic, protein
   ids: KEGG R06947; MetaCyc RXN-7979; BRENDA BR48605
Gene names in square brackets are Swiss-Prot proteins with that EC number.

Pathway: violaxanthin, antheraxanthin and zeaxanthin interconversion (MetaCyc pathway; reactions matched in BKMS-react)